Reaction: 1-hydroxy S-ibuprofen [side 1] = 1-hydroxy S-ibuprofen [side 2]
Mass and charge balanced. Transport between compartments.
Compounds:
- 1-hydroxy S-ibuprofen (MNXM1091678; biggM:1hibup__S)

The same reaction in each source database:
- BiGG: 1-hydroxy S-ibuprofen [cytosol] = 1-hydroxy S-ibuprofen [endoplasmic reticulum]
- BiGG: 1-hydroxy S-ibuprofen [extracellular] = 1-hydroxy S-ibuprofen [cytosol]
- BiGG: 1-hydroxy S-ibuprofen [model boundary] = 1-hydroxy S-ibuprofen [extracellular]

Names: 1HIBUP Sitr; Release of 1-hydroxy-ibuprofen into hepatic vein; Exchange reaction for 1-hydroxy-ibuprofen in hepatic vein

Source identifiers: BiGG 1HIBUP_Sitr, BiGG 1HIBUP_Sthv, BiGG EX_1hibup__S_e
MetaNetX MNXR156313
